Automatic matches of the figure's words to Homo sapiens gene names (unchecked): CTNND1, CTNNB1, CTNNA2, NF2, CTNNA3, WWC1, WWC2, YWHAQ, AMOT, CRB1, WWC3, APC, LATS1, AXIN2, LATS2, KEAP1, NFE2L2, CUL3, EGFR, ERBB4, PTEN, FGFR2, FGFR4, AKT1, MTOR, TSC2, PDGFRA, AKT3, PDGFRB, NTRK1, NTRK2, NTRK3, BRAF, RAF1, MOS, FLT3, NF1

Caption: Somatic mutations in lung SQCC frequently occurred in genes of the (a) Cell-Cell adhesion/Wnt/Hippo/YAP, (b) Oxidative stress response, (c) PI3K/RTK/RAS signaling pathways. Oncogenes are indicated in pink to red and tumor suppressor proteins are shown in light to dark blue. The darkness of the colors is positively correlated to the percentage of tumors with genetic alterations. The frequency of genetic alterations for each of these pathway members in 198 tumors is indicated.
Paper: Whole Exome Sequencing Identifies Frequent Somatic Mutations in Cell-Cell Adhesion Genes in Chinese Patients with Lung Squamous Cell Carcinoma. Chenguang Li, et al. Sci Rep. 2015;5:14237. PMC4621504, Figure 3
Pathway figure: Whole Exome Sequencing Identifies Frequent Somatic Mutations in Cell-Cell Adhesion Genes in Chinese Patients with Lung Squamous Cell Carcinoma
